Copg2 (MGI:MGI:1858683)
Organism: Mus musculus
Type: Gene Ontology causal activity model

Other statements:
- Copg2 (located in COPI-coated vesicle) [direct assay: PMID 29437892]
- Copg2 (located in Golgi membrane) [direct assay: PMID 29437892]
- Copg2 (located in growth cone (part of hippocampal neuron)) [direct assay: PMID 21300694]
- Copg2 (part of COPI vesicle coat) [sequence orthology: GO_REF:0000008]